SAP18: innate immunity interactions
Curated in InnateDB. Organism: Homo sapiens.

BMI1 physically associates with SAP18 (physical association). coimmunoprecipitation, epithelial cell, prostate gland, PMID 24457600
CDK2 physically associates with SAP18 (physical association). coimmunoprecipitation, embryonic stem cell line, PMID 21319273
GRK5 physically associates with SAP18 (physical association). pull down, epithelial cell, breast adenocarcinoma cell line, PMID 22952844
RNF2 (RING1B) physically associates with SAP18 (physical association). coimmunoprecipitation, epithelial cell, prostate gland, PMID 24457600